MNXR119187: protein-N(pi)-phosphohistidine--D-galactose phosphotransferase

Reaction: alpha-D-galactose 6-phosphate (MNXM1103987) [side 1] + an [HPr]-L-histidine (MNXM162244) [side 1] = alpha-D-galactose (MNXM1364486) [side 2] + an [HPr protein]-Npi-phospho-L-histidine (MNXM162243) [side 1] + 2 H(+) (MNXM1) [side 1]
Mass and charge balanced. Transport between compartments.
EC numbers: 2.7.1.204 (protein-N(pi)-phosphohistidine--D-galactose phosphotransferase)

The same reaction in each source database:
- MetaCyc RXN-15170: an [HPr protein]-Npi-phospho-L-histidine [inside] + alpha-D-galactopyranose [outside] => alpha-D-galactose 6-phosphate [inside] + an [HPr]-L-histidine [inside]
